Organism: Homo sapiens

Regulation collected from pathway and interaction resources:
1. EPHA2 (Ephrin type-A receptor 2) acts on [this gene product] [CellCall, DIP, DOMINO, HINT, HPMR, HPRD, IntAct, Lit-BM-17, PhosphoPoint, SPIKE, Wang; PMID 20505120, 22244754, 8139691, 19525919, 19573808, 11248553, 14692877, 7973638, 8755474]
2. EPHA4 (Ephrin type-A receptor 4) acts on [this gene product] [CellCall, DIP, HPRD, Lit-BM-17, PhosphoPoint, SPIKE, Wang; PMID 19836338, 8755474, 10366629, 16189514]
3. EPHA1 (Ephrin type-A receptor 1) acts on [this gene product] [CellCall, HPMR, HPRD, PhosphoPoint, Wang; PMID 9330863, 11519828, 8755474]
4. EPHA7 (Ephrin type-A receptor 7) acts on [this gene product] [CellCall, HPMR, HPRD, PhosphoPoint, SPIKE; PMID 9330863, 8755474, 16189514]
5. EPHB1 (Ephrin type-B receptor 1) acts on [this gene product] [HPRD, PhosphoPoint; PMID 7973638, 8070404, 8755474]
6. EPHA3 (Ephrin type-A receptor 3) acts on [this gene product] [CellCall, CellPhoneDB, HPRD, PhosphoPoint, Wang; PMID 8070404]
7. EPHA5 (Ephrin type-A receptor 5) acts on [this gene product] [CellCall, HPRD, PhosphoPoint; PMID 8755474]
8. EPHA6 (Ephrin type-A receptor 6) acts on [this gene product] [CellCall, HPRD, PhosphoPoint; PMID 8755474]
9. EPHA8 (Ephrin type-A receptor 8) acts on [this gene product] [CellCall, HPRD, PhosphoPoint; PMID 10515610]
10. Signalling regulators without a cited paper, each activates [this gene product]: ARNT, CDH1, CTNNA1, CTNNB1, CTNND1, EPAS1 [Wang]
11. Signalling regulators without a cited paper, each inhibits [this gene product]: BLK, FGR, FYN, HCK, LCK, LYN, SRC, YES1 [Wang]
12. Signalling regulators without a cited paper, each acts on [this gene product]: TGFBR1 [PhosphoPoint]
13. HIC1 (Hypermethylated in cancer 1 protein) represses transcription of [this gene product] [ExTRI, SIGNOR; PMID 20154726]
14. HIF1A (Hypoxia-inducible factor 1-alpha) regulates transcription of [this gene product] [HTRIdb; PMID 19828020]
15. hsa-miR-200c targets the mRNA of [this gene product] [miRTarBase; PMID 23065816]
16. Small molecules without a cited paper, each acts on [this gene product]: 24821094, 71226662 [CancerDrugsDB]
17. Binding partners, no direction known: EEF1G [HPRD, SPIKE; PMID 16169070]; KAT5 [HPRD, SPIKE; PMID 16169070]; PPBP [HPRD, Lit-BM-17, SPIKE; PMID 16169070, 21900206]

Intercellular roles and location: adhesion, cell adhesion, cell surface, cell surface ligand, extracellular, intracellular, ligand, plasma membrane, plasma membrane peripheral, secreted, transmembrane
SignaLink pathways: Receptor tyrosine kinase

Target: EFNA1
Identifier: P20827
Protein name: Ephrin-A1